Pathway: fatty acid biosynthesis
Organism: Rickettsia africae (strain ESF-5)

Class: Lipid metabolism

Member: Acyl carrier protein, gene acpP (RAF_ORF1079), UniProt C3PLP2
  Location: Cytoplasm
  Function: Carrier of the growing fatty acid chain in fatty acid biosynthesis.
  Evidence for the pathway: by sequence model
